# RNF215
Organism: Homo sapiens
Identifier: Q9Y6U7
Protein name: RING finger protein 215

Regulation collected from pathway and interaction resources:
- BIRC6+RPS27A complex activates RNF215 [SIGNOR; PMID 34199813]
- BIRC6+UBA52 complex activates RNF215 [SIGNOR; PMID 34199813]
- BIRC6+UBB complex activates RNF215 [SIGNOR; PMID 34199813]
- BIRC6+UBC complex activates RNF215 [SIGNOR; PMID 34199813]
- RPS27A+UBE2A complex activates RNF215 [SIGNOR; PMID 34199813]
- RPS27A+UBE2B complex activates RNF215 [SIGNOR; PMID 34199813]
- RPS27A+UBE2C complex activates RNF215 [SIGNOR; PMID 34199813]
- RPS27A+UBE2D1 complex activates RNF215 [SIGNOR; PMID 34199813]
- RPS27A+UBE2D2 complex activates RNF215 [SIGNOR; PMID 34199813]
- RPS27A+UBE2D3 complex activates RNF215 [SIGNOR; PMID 34199813]
- RPS27A+UBE2D4 complex activates RNF215 [SIGNOR; PMID 34199813]
- RPS27A+UBE2E1 complex activates RNF215 [SIGNOR; PMID 34199813]
- RPS27A+UBE2E2 complex activates RNF215 [SIGNOR; PMID 34199813]
- RPS27A+UBE2E3 complex activates RNF215 [SIGNOR; PMID 34199813]
- RPS27A+UBE2G1 complex activates RNF215 [SIGNOR; PMID 34199813]
- RPS27A+UBE2G2 complex activates RNF215 [SIGNOR; PMID 34199813]
- RPS27A+UBE2H complex activates RNF215 [SIGNOR; PMID 34199813]
- RPS27A+UBE2I complex activates RNF215 [SIGNOR; PMID 34199813]
- RPS27A+UBE2J1 complex activates RNF215 [SIGNOR; PMID 34199813]
- RPS27A+UBE2J2 complex activates RNF215 [SIGNOR; PMID 34199813]
- RPS27A+UBE2K complex activates RNF215 [SIGNOR; PMID 34199813]
- RPS27A+UBE2L3 complex activates RNF215 [SIGNOR; PMID 34199813]
- RPS27A+UBE2L5 complex activates RNF215 [SIGNOR; PMID 34199813]
- RPS27A+UBE2L6 complex activates RNF215 [SIGNOR; PMID 34199813]
- RPS27A+UBE2M complex activates RNF215 [SIGNOR; PMID 34199813]
- RPS27A+UBE2N complex activates RNF215 [SIGNOR; PMID 34199813]
- RPS27A+UBE2NL complex activates RNF215 [SIGNOR; PMID 34199813]
- RPS27A+UBE2Q1 complex activates RNF215 [SIGNOR; PMID 34199813]
- RPS27A+UBE2Q2 complex activates RNF215 [SIGNOR; PMID 34199813]
- RPS27A+UBE2R2 complex activates RNF215 [SIGNOR; PMID 34199813]
- RPS27A+UBE2S complex activates RNF215 [SIGNOR; PMID 34199813]
- RPS27A+UBE2T complex activates RNF215 [SIGNOR; PMID 34199813]
- RPS27A+UBE2U complex activates RNF215 [SIGNOR; PMID 34199813]
- RPS27A+UBE2V1 complex activates RNF215 [SIGNOR; PMID 34199813]
- RPS27A+UBE2V2 complex activates RNF215 [SIGNOR; PMID 34199813]
- RPS27A+UBE2W complex activates RNF215 [SIGNOR; PMID 34199813]
- RPS27A+UBE2Z complex activates RNF215 [SIGNOR; PMID 34199813]
- UBA52+UBE2A complex activates RNF215 [SIGNOR; PMID 34199813]
- UBA52+UBE2B complex activates RNF215 [SIGNOR; PMID 34199813]
- UBA52+UBE2C complex activates RNF215 [SIGNOR; PMID 34199813]
- UBA52+UBE2D1 complex activates RNF215 [SIGNOR; PMID 34199813]
- UBA52+UBE2D2 complex activates RNF215 [SIGNOR; PMID 34199813]
- UBA52+UBE2D3 complex activates RNF215 [SIGNOR; PMID 34199813]
- UBA52+UBE2D4 complex activates RNF215 [SIGNOR; PMID 34199813]
- UBA52+UBE2E1 complex activates RNF215 [SIGNOR; PMID 34199813]
- UBA52+UBE2E2 complex activates RNF215 [SIGNOR; PMID 34199813]
- UBA52+UBE2E3 complex activates RNF215 [SIGNOR; PMID 34199813]
- UBA52+UBE2G1 complex activates RNF215 [SIGNOR; PMID 34199813]
- UBA52+UBE2G2 complex activates RNF215 [SIGNOR; PMID 34199813]
- UBA52+UBE2H complex activates RNF215 [SIGNOR; PMID 34199813]
- UBA52+UBE2I complex activates RNF215 [SIGNOR; PMID 34199813]
- UBA52+UBE2J1 complex activates RNF215 [SIGNOR; PMID 34199813]
- UBA52+UBE2J2 complex activates RNF215 [SIGNOR; PMID 34199813]
- UBA52+UBE2K complex activates RNF215 [SIGNOR; PMID 34199813]
- UBA52+UBE2L3 complex activates RNF215 [SIGNOR; PMID 34199813]
- UBA52+UBE2L5 complex activates RNF215 [SIGNOR; PMID 34199813]
- UBA52+UBE2L6 complex activates RNF215 [SIGNOR; PMID 34199813]
- UBA52+UBE2M complex activates RNF215 [SIGNOR; PMID 34199813]
- UBA52+UBE2N complex activates RNF215 [SIGNOR; PMID 34199813]
- UBA52+UBE2NL complex activates RNF215 [SIGNOR; PMID 34199813]
- UBA52+UBE2Q1 complex activates RNF215 [SIGNOR; PMID 34199813]
- UBA52+UBE2Q2 complex activates RNF215 [SIGNOR; PMID 34199813]
- UBA52+UBE2R2 complex activates RNF215 [SIGNOR; PMID 34199813]
- UBA52+UBE2S complex activates RNF215 [SIGNOR; PMID 34199813]
- UBA52+UBE2T complex activates RNF215 [SIGNOR; PMID 34199813]
- UBA52+UBE2U complex activates RNF215 [SIGNOR; PMID 34199813]
- UBA52+UBE2V1 complex activates RNF215 [SIGNOR; PMID 34199813]
- UBA52+UBE2V2 complex activates RNF215 [SIGNOR; PMID 34199813]
- UBA52+UBE2W complex activates RNF215 [SIGNOR; PMID 34199813]
- UBA52+UBE2Z complex activates RNF215 [SIGNOR; PMID 34199813]
- UBB+UBE2A complex activates RNF215 [SIGNOR; PMID 34199813]
- UBB+UBE2B complex activates RNF215 [SIGNOR; PMID 34199813]
- UBB+UBE2C complex activates RNF215 [SIGNOR; PMID 34199813]
- UBB+UBE2D1 complex activates RNF215 [SIGNOR; PMID 34199813]
- UBB+UBE2D2 complex activates RNF215 [SIGNOR; PMID 34199813]
- UBB+UBE2D3 complex activates RNF215 [SIGNOR; PMID 34199813]
- UBB+UBE2D4 complex activates RNF215 [SIGNOR; PMID 34199813]
- UBB+UBE2E1 complex activates RNF215 [SIGNOR; PMID 34199813]
- UBB+UBE2E2 complex activates RNF215 [SIGNOR; PMID 34199813]
- UBB+UBE2E3 complex activates RNF215 [SIGNOR; PMID 34199813]
- UBB+UBE2G1 complex activates RNF215 [SIGNOR; PMID 34199813]
- UBB+UBE2G2 complex activates RNF215 [SIGNOR; PMID 34199813]
- UBB+UBE2H complex activates RNF215 [SIGNOR; PMID 34199813]
- UBB+UBE2I complex activates RNF215 [SIGNOR; PMID 34199813]
- UBB+UBE2J1 complex activates RNF215 [SIGNOR; PMID 34199813]
- UBB+UBE2J2 complex activates RNF215 [SIGNOR; PMID 34199813]
- UBB+UBE2K complex activates RNF215 [SIGNOR; PMID 34199813]
- UBB+UBE2L3 complex activates RNF215 [SIGNOR; PMID 34199813]
- UBB+UBE2L5 complex activates RNF215 [SIGNOR; PMID 34199813]
- UBB+UBE2L6 complex activates RNF215 [SIGNOR; PMID 34199813]
- UBB+UBE2M complex activates RNF215 [SIGNOR; PMID 34199813]
- UBB+UBE2N complex activates RNF215 [SIGNOR; PMID 34199813]
- UBB+UBE2NL complex activates RNF215 [SIGNOR; PMID 34199813]
- UBB+UBE2Q1 complex activates RNF215 [SIGNOR; PMID 34199813]
- UBB+UBE2Q2 complex activates RNF215 [SIGNOR; PMID 34199813]
- UBB+UBE2R2 complex activates RNF215 [SIGNOR; PMID 34199813]
- UBB+UBE2S complex activates RNF215 [SIGNOR; PMID 34199813]
- UBB+UBE2T complex activates RNF215 [SIGNOR; PMID 34199813]
- UBB+UBE2U complex activates RNF215 [SIGNOR; PMID 34199813]
- UBB+UBE2V1 complex activates RNF215 [SIGNOR; PMID 34199813]
- UBB+UBE2V2 complex activates RNF215 [SIGNOR; PMID 34199813]
- UBB+UBE2W complex activates RNF215 [SIGNOR; PMID 34199813]
- UBB+UBE2Z complex activates RNF215 [SIGNOR; PMID 34199813]
- UBC+UBE2A complex activates RNF215 [SIGNOR; PMID 34199813]
- UBC+UBE2B complex activates RNF215 [SIGNOR; PMID 34199813]
- UBC+UBE2C complex activates RNF215 [SIGNOR; PMID 34199813]
- UBC+UBE2D1 complex activates RNF215 [SIGNOR; PMID 34199813]
- UBC+UBE2D2 complex activates RNF215 [SIGNOR; PMID 34199813]
- UBC+UBE2D3 complex activates RNF215 [SIGNOR; PMID 34199813]
- UBC+UBE2D4 complex activates RNF215 [SIGNOR; PMID 34199813]
- UBC+UBE2E1 complex activates RNF215 [SIGNOR; PMID 34199813]
- UBC+UBE2E2 complex activates RNF215 [SIGNOR; PMID 34199813]
- UBC+UBE2E3 complex activates RNF215 [SIGNOR; PMID 34199813]
- UBC+UBE2G1 complex activates RNF215 [SIGNOR; PMID 34199813]
- UBC+UBE2G2 complex activates RNF215 [SIGNOR; PMID 34199813]
- UBC+UBE2H complex activates RNF215 [SIGNOR; PMID 34199813]
- UBC+UBE2I complex activates RNF215 [SIGNOR; PMID 34199813]
- UBC+UBE2J1 complex activates RNF215 [SIGNOR; PMID 34199813]
- UBC+UBE2J2 complex activates RNF215 [SIGNOR; PMID 34199813]
- UBC+UBE2K complex activates RNF215 [SIGNOR; PMID 34199813]
- UBC+UBE2L3 complex activates RNF215 [SIGNOR; PMID 34199813]
- UBC+UBE2L5 complex activates RNF215 [SIGNOR; PMID 34199813]
- UBC+UBE2L6 complex activates RNF215 [SIGNOR; PMID 34199813]
- UBC+UBE2M complex activates RNF215 [SIGNOR; PMID 34199813]
- UBC+UBE2N complex activates RNF215 [SIGNOR; PMID 34199813]
- UBC+UBE2NL complex activates RNF215 [SIGNOR; PMID 34199813]
- UBC+UBE2Q1 complex activates RNF215 [SIGNOR; PMID 34199813]
- UBC+UBE2Q2 complex activates RNF215 [SIGNOR; PMID 34199813]
- UBC+UBE2R2 complex activates RNF215 [SIGNOR; PMID 34199813]
- UBC+UBE2S complex activates RNF215 [SIGNOR; PMID 34199813]
- UBC+UBE2T complex activates RNF215 [SIGNOR; PMID 34199813]
- UBC+UBE2U complex activates RNF215 [SIGNOR; PMID 34199813]
- UBC+UBE2V1 complex activates RNF215 [SIGNOR; PMID 34199813]
- UBC+UBE2V2 complex activates RNF215 [SIGNOR; PMID 34199813]
- UBC+UBE2W complex activates RNF215 [SIGNOR; PMID 34199813]
- UBC+UBE2Z complex activates RNF215 [SIGNOR; PMID 34199813]

Intercellular roles and location: intracellular, transmembrane